Candidate Homo sapiens genes, from OCR of the figure and alias matching: BRD2, BRD4, BRD3, BRD7, BRD9, CDK6, CDK4, EGFR, CDK2, WEE1
Candidate Mus musculus genes, from OCR of the figure and alias matching: Brd2, Brd4, Brd3, ac, Brd7, Brd9, Cdk6, Cdk4, Egfr, Cdk2, ti, Wee1, ras

Caption: PROTACs targeting cancer proliferation. In cell cycle regulation, some proteins (e.g. c-Myc, p21) act as accelerator or inhibitor to regulate CDK expression. CDKs and their chaperones phosphorylate retinoblastoma protein (Rb), thus releasing transcription factor E2F and promoting DNA replication. The RAS-RAF-MEK-ERK pathway also plays a central role in growth-promoting signaling and elicits cell cycle progression. These key elements in cancer proliferation can be targeted by diverse PROTACs (red arrow). Tumor-suppressor proteins are indicated in blue and oncogenic proteins are indicated in red. In the presented pathways, PROTACs have been developed targeting BRD4 [, ], CDK4/6 [, ], EGFR [, ], AURORA-A [], Raf [], BRD7/9 [, ], CDK2/5 [], ERK1/2 [], HER2 [], MEK1/2 [, ], Ras [] and Wee1 []
Paper: Proteolysis-targeting chimeras (PROTACs) in cancer therapy. Xinyi Li, et al. Mol Cancer. 2022;21:99. PMC8996410, F3
Pathway figure: Proteolysis-targeting chimeras (PROTACs) in cancer therapy
